# sinapate 1-glucosyltransferase
EC 2.4.1.120
Class: Transferases > Glycosyltransferases > Hexosyltransferases
Systematic name: UDP-alpha-D-glucose:sinapate D-glucosyltransferase
Also called: uridine diphosphoglucose-sinapate glucosyltransferase; UDP-glucose:sinapic acid glucosyltransferase; uridine 5'-diphosphoglucose-hydroxycinnamic acid acylglucosyltransferase; UDP-glucose:sinapate D-glucosyltransferase

Reaction:
  UDP-alpha-D-glucose + sinapate = UDP + 1-O-sinapoyl-beta-D-glucose

Reactions in KEGG:
  UDP-glucose + Ferulate <=> 1-O-Feruloyl-beta-D-glucose + UDP (R08839)
  UDP-glucose + Sinapate <=> UDP + 1-O-Sinapoyl-beta-D-glucose (R02380)

Substrates:
  UDP-alpha-D-glucose; sinapate

Products:
  UDP; 1-O-sinapoyl-beta-D-glucose

Pathways:
  Phenylpropanoid biosynthesis (map00940)
  Biosynthesis of secondary metabolites (map01110)

Comment:
  Some other hydroxycinnamates, including 4-coumarate, ferulate and caffeate, can act as acceptors, but more slowly. Only glucose esters, not glucosides, are formed (cf. EC 2.4.1.126 hydroxycinnamate 4-beta-glucosyltransferase).

Orthologs:
  sinapate 1-glucosyltransferase (BRT1, K13068): Arabidopsis UGT84A2, UGT84A1, UGT84A3, UGT84A4

History:
  EC 2.4.1.120 created 1984

References:
  Strack D. Enzymatic synthesis of 1-sinapoylglucose from free sinapic acid and UDP-glucose by a cell free system from Raphanus sativus seedlings. Z Naturforsch C: Biosci 35:204-208 (1980)
